# Fermitin family homolog 2 (gene FERMT2, UniProt Q96AC1, HMDBP14135); also called Kindlin-2, Mitogen-inducible gene 2 protein, Pleckstrin homology domain-containing family C member 1, MIG-2, PH domain-containing family C member 1

Organism: Homo sapiens
Specific function: Scaffolding protein that enhances integrin activation mediated by TLN1 and/or TLN2, but activates integrins only weakly by itself. Binds to membranes enriched in phosphoinositides. Enhances integrin-mediated cell adhesion onto the extracellular matrix and cell spreading; this requires both its ability to interact with integrins and with phospholipid membranes. Required for the assembly of focal adhesions. Participates in the connection between extracellular matrix adhesion sites and the actin cytoskeleton and also in the orchestration of actin assembly and cell shape modulation. Recruits FBLIM1 to focal adhesions. Plays a role in the TGFB1 and integrin signaling pathways. Stabilizes active CTNNB1 and plays a role in the regulation of transcription mediated by CTNNB1 and TCF7L2/TCF4 and in Wnt signaling.
Domains: PH (PF00169), FERM_M (PF00373), Kindlin_2_N (PF18124)

## Associated metabolites
Phosphatidylinositol 3,4,5-trisphosphate

## Gene Ontology
Biological process: negative regulation of cell death; transforming growth factor beta receptor signaling pathway; positive regulation of cell migration; negative regulation of fat cell differentiation; integrin-mediated signaling pathway; positive regulation of protein localization to nucleus; positive regulation of epithelial to mesenchymal transition; cell-matrix adhesion; positive regulation of osteoblast differentiation; negative regulation of vascular permeability; Wnt receptor signaling pathway; positive regulation of substrate adhesion-dependent cell spreading; positive regulation of stress fiber assembly; positive regulation of focal adhesion assembly; focal adhesion assembly; substrate adhesion-dependent cell spreading; positive regulation of GTPase activity; regulation of cell morphogenesis; positive regulation of protein kinase B signaling cascade; protein localization to membrane; protein localization to cell junction; positive regulation of wound healing, spreading of epidermal cells; positive regulation of myosin light chain kinase activity; positive regulation of mesenchymal stem cell proliferation; positive regulation of integrin activation; cell junction assembly; adherens junction maintenance; cell adhesion; regulation of cell shape; limb development; integrin activation; positive regulation of ERK1 and ERK2 cascade
Cellular component: stress fiber; cell-substrate junction; cell cortex; cytoplasm; focal adhesion; cell junction; I band; extrinsic to internal side of plasma membrane; nucleoplasm; cell surface; nucleus; adherens junction; plasma membrane; lamellipodium membrane; cytosol
Molecular function: actin binding; type I transforming growth factor beta receptor binding; SMAD binding; protein kinase binding; integrin binding; phosphatidylinositol-3,4,5-trisphosphate binding; actin filament binding

## References
PMID 15489334, PMID 18669648, PMID 19690332, PMID 18691976, PMID 19413330, PMID 12508121, PMID 20068231, PMID 23186163, PMID 21269460, PMID 24275569, PMID 21406692, PMID 21768292, PMID 8175911, PMID 12697302, PMID 12679033, PMID 18458155, PMID 21325030, PMID 22699938, PMID 22030399, PMID 22078565, PMID 22653426